A compound

Properties
* Formula: C41H79N3O12
* Exact mass: 805.5664
* Mol weight: 806.08

This compound is Tulathromycin B.
KEGG compound C21789

Cross-references
* CAS: 280755-12-6
* PubChem: 354339132
* ChEBI: 182496
